MNXR96098: Aspartate semialdehyde transport, mitochondria

Reaction: L-aspartate 4-semialdehyde [side 1] = L-aspartate 4-semialdehyde [side 2]
Mass and charge balanced. Transport between compartments.

The same reaction in each source database:
- BiGG ASPSAt_m (Aspartate semialdehyde transport, mitochondria): L-Aspartate 4-semialdehyde [mitochondrion] = L-Aspartate 4-semialdehyde [cytosol]
- BiGG ASPSAth (Aspartate semialdehyde transport, chloroplast): L-Aspartate 4-semialdehyde [chloroplast] = L-Aspartate 4-semialdehyde [cytosol]
- ModelSEED rxn32742 (TR_met924_c_m): L-Aspartate4-semialdehyde [inside] = L-Aspartate4-semialdehyde [outside]
- ModelSEED rxn32744 (TR_met924_c_p): L-Aspartate4-semialdehyde [inside] = L-Aspartate4-semialdehyde [outside]
